Pathway figure: TLR signaling and downstream molecules
Paper: The Roles of the Gut Microbiota and Toll-like Receptors in Obesity and Nonalcoholic Fatty Liver Disease. Kouichi Miura, et al. J Obes Metab Syndr. 2017 Jun;26(2):86-96. PMC6484897, Figure 1
Text mining of the figure suggests these Homo sapiens genes: TLR1, TLR2, MYD88, IRF3

Caption: TLR signaling and downstream molecules. Upon TLRs are activated by their ligands, they transmit the signal using adaptor proteins, including MyD88 and/or TRIF. MyD88-depend pathway induces inflammation through NF-κB. On the other hand, TRIF pathway induced genes of interferon regulatory factor (IRF)-3. TLR, toll-like receptor; MyD88, myeloid differentiation factor 88; TRIF, toll-interleukin 1 receptor domain-containing adapter-inducing interferon-β; IRF3, interferon regulatory factor-3; NF-κB, nuclear factor-κB.
